Causal activity model. Organism: Mus musculus.

1. damaged DNA binding, enabled by Brme1 [direct assay: PMID 32345962, PMID 32460033, PMID 32463460]
   input: Brca2 [PMID 32345962]; Hsf2bp [PMID 32460033, PMID 32463460]
   occurs in: site of double-strand break (part of testis) [PMID 32463460]
   part of: protein localization to site of double-strand break [PMID 32345962, PMID 32460033, PMID 32463460]
   directly positively regulates (+) step 4 (Rad51 DNA strand exchange activity) [direct assay: PMID 30760716, PMID 32345962, PMID 32460033, PMID 32463460]

2. protein localization to site of double-strand break
   part of: reciprocal meiotic recombination [PMID 32345962]
   is causally upstream of, positive effect (+) step 4 (Rad51 DNA strand exchange activity) [direct assay: PMID 30760716, PMID 32345962, PMID 32460033, PMID 32463460]; step 3 (Dmc1 DNA strand exchange activity) [direct assay: PMID 30760716, PMID 32345962, PMID 32460033, PMID 32463460]

3. DNA strand exchange activity, enabled by Dmc1 [direct assay: PMID 17639081]
   occurs in: site of double-strand break (part of testis) [PMID 30760716, PMID 32463460]
   part of: double-strand break repair via homologous recombination [PMID 17639081]; double-strand break repair involved in meiotic recombination [PMID 17639081]; reciprocal meiotic recombination [PMID 17639081]

4. DNA strand exchange activity, enabled by Rad51 [direct assay: PMID 15834424]
   occurs in: site of double-strand break (part of testis) [PMID 30760716, PMID 32463460]
   part of: double-strand break repair via homologous recombination [PMID 15834424]; double-strand break repair involved in meiotic recombination [PMID 15834424]; reciprocal meiotic recombination [PMID 15834424]

Gene products: Brca2, Brme1, Dmc1, Hsf2bp, Rad51

Model: Recombinant bridges in male meiosis (Mouse)